Thiothece-474 (cpd14995) in ModelSEED biochemistry

formula C41H58O2, charge 0, mass 582.0; SMILES COC(C)(C)CCC(=O)/C(C)=C/C=C/C(C)=C/C=C/C(C)=C/C=C/C=C(C)/C=C/C=C(C)/C=C/C1=C(C)CCCC1(C)C; InChIKey VOXGPKABGLVWPB-XBIRMVLJSA-N

KEGG C16279; MetaCyc CPD-17302

Formed in:
- R.g.-Keto I => Thiothece-474 (rxn07639)
- S-Adenosyl-L-methionine + 1'-hydroxy-1',2'-dihydro-beta,psi-caroten-4'-one <=> S-Adenosyl-homocysteine + H+ + Thiothece-474 (rxn41943)
Consumed in:
- Thiothece-474 => 4 H+ + Okenone (rxn07640)
- Thiothece-474 + 2 Acceptor <=> Okenone + 2 Donor-H2 (rxn43128)